# mannitol-1-phosphate 5-dehydrogenase
KEGG ortholog K00009
Symbol: mtlD
EC: 1.1.1.17

Reactions catalysed
  D-Mannitol 1-phosphate + NAD+ <=> D-Fructose 6-phosphate + NADH + H+ (R00758)
  D-Mannitol 1-phosphate + NAD+ <=> beta-D-Fructose 6-phosphate + NADH + H+ (R02703)

Pathways
  Fructose and mannose metabolism (map00051)
  Metabolic pathways (map01100)

Functional classification
  Enzymes > 1. Oxidoreductases > 1.1  Acting on the CH-OH group of donors > 1.1.1  With NAD+ or NADP+ as acceptor > 1.1.1.17  mannitol-1-phosphate 5-dehydrogenase

Genes in model organisms
  Escherichia coli K-12 MG1655: mtlD
  Bacillus subtilis subsp. subtilis 168: mtlD

Cross-references
  COG: COG0246
  GO: 0008926

References
  Krahulec S et al. Characterization of recombinant Aspergillus fumigatus mannitol-1-phosphate 5-dehydrogenase and its application for the stereoselective synthesis of protio and deuterio forms of D-mannitol 1-phosphate. Carbohydr Res 343:1414-23 (2008) doi:10.1016/j.carres.2008.04.011
